CWC22
Organism: Homo sapiens
Identifier: Q9HCG8
Protein name: Pre-mRNA-splicing factor CWC22 homolog

Regulation collected from pathway and interaction resources:
1. AR (Androgen receptor) regulates transcription of CWC22 [HTRIdb; PMID 20610535]
2. Binding partners, no direction known: EIF4A3 [BioGRID, DIP, HINT, IntAct, Lit-BM-17; PMID 24218557, 23236153, 22961380, 23084401, 28076346, 28502770, 29301961, 29997244, 30705154, 30728453, 32329775, 33007253, 35705093, 36867703, 22365833]; EXOSC8 [HPRD, SPIKE; PMID 15231747]

Intercellular roles and location: intracellular